Carbonyl Cyanide m-Chlorophenyl Hydrazone (part 2 of 2)
Homo sapiens, Comparative Toxicogenomics Database, MeSH D002258

- [Carbonyl Cyanide m-Chlorophenyl Hydrazone co-treated with Glucose deficiency co-treated with Galactose] results in decreased mitochondrial ATP synthesis coupled electron transport, in Hep G2 Cells (PMID 25746382)
- Carbonyl Cyanide m-Chlorophenyl Hydrazone results in increased mitochondrial depolarization, in Placenta, Trophoblasts, Cell Line, Tumor, Mitochondrial Membranes (PMID 31730886)
- Carbonyl Cyanide m-Chlorophenyl Hydrazone results in increased mitochondrial depolarization, in Placenta, Trophoblasts, Cell Line, Transformed, Mitochondria (PMID 34302491)
- Carbonyl Cyanide m-Chlorophenyl Hydrazone results in increased mitochondrial depolarization, in Placenta, Trophoblasts, Cell Line, Tumor, Mitochondria (PMID 34302491)
- Carbonyl Cyanide m-Chlorophenyl Hydrazone results in increased mitochondrial depolarization, in Hep G2 Cells, Mitochondria (PMID 35850439)
- Carbonyl Cyanide m-Chlorophenyl Hydrazone results in increased mitochondrial depolarization, in Neurons, Cell Line, Tumor, Mitochondria (PMID 35985368)
- Carbonyl Cyanide m-Chlorophenyl Hydrazone results in decreased mitochondrial transport, in HEK293 Cells (PMID 24315374)
- Carbonyl Cyanide m-Chlorophenyl Hydrazone results in decreased mitochondrion organization, in HeLa Cells (PMID 20307494)
- [Carbonyl Cyanide m-Chlorophenyl Hydrazone affects the localization of PRKN protein] which results in increased mitophagy, in HeLa Cells (PMID 28673964)
- [Carbonyl Cyanide m-Chlorophenyl Hydrazone co-treated with PRKN protein] results in increased mitophagy, in HeLa Cells (PMID 28673964)
- Carbonyl Cyanide m-Chlorophenyl Hydrazone results in increased mitophagy, in A549 Cells (PMID 30144575)
- MCL1 protein affects the reaction [[Carbonyl Cyanide m-Chlorophenyl Hydrazone affects the localization of PRKN protein] which results in increased mitophagy], in HeLa Cells (PMID 28673964)
- MCL1 protein affects the reaction [[Carbonyl Cyanide m-Chlorophenyl Hydrazone co-treated with PRKN protein] results in increased mitophagy], in HeLa Cells (PMID 28673964)
- [Carbonyl Cyanide m-Chlorophenyl Hydrazone co-treated with Oligomycins] results in increased negative regulation of ATP biosynthetic process, in Myoblasts, Skeletal, Cells, Cultured (PMID 30673822)
- Carbonyl Cyanide m-Chlorophenyl Hydrazone results in increased negative regulation of ATP biosynthetic process, in Neural Stem Cells, Cell Line, Tumor (PMID 29241732)
- Carbonyl Cyanide m-Chlorophenyl Hydrazone results in increased negative regulation of cell population proliferation, in Neural Stem Cells, Cell Line, Tumor (PMID 29241732)
- Carbonyl Cyanide m-Chlorophenyl Hydrazone results in increased negative regulation of mitochondrial membrane potential, in Neural Stem Cells, Cell Line, Tumor (PMID 29371327)
- Carbonyl Cyanide m-Chlorophenyl Hydrazone results in increased negative regulation of mitochondrial membrane potential, in Induced Pluripotent Stem Cells (PMID 28112198)
- Carbonyl Cyanide m-Chlorophenyl Hydrazone results in increased negative regulation of mitochondrial membrane potential, in Myoblasts, Skeletal, Cells, Cultured (PMID 30673822)
- Carbonyl Cyanide m-Chlorophenyl Hydrazone results in increased negative regulation of mitochondrial membrane potential, in Fetus, Neuroglia, Cell Line, Transformed (PMID 34560092)
- [mono-(2-ethylhexyl)phthalate co-treated with Carbonyl Cyanide m-Chlorophenyl Hydrazone] results in increased negative regulation of mitochondrial membrane potential, in Bone Marrow, Epithelial Cells, Cell Line, Tumor, HeLa Cells (PMID 33161305)
- Carbonyl Cyanide m-Chlorophenyl Hydrazone results in increased positive regulation of apoptotic process, in Neural Stem Cells, Cell Line, Tumor (PMID 29241732)
- [mono-(2-ethylhexyl)phthalate co-treated with Carbonyl Cyanide m-Chlorophenyl Hydrazone] results in increased positive regulation of apoptotic process, in HeLa Cells (PMID 33161305)
- [PGAM5 protein affects regulation of mitophagy] inhibits the reaction [Carbonyl Cyanide m-Chlorophenyl Hydrazone results in increased positive regulation of apoptotic process], in Neural Stem Cells, Cell Line, Tumor (PMID 29241732)
- Carbonyl Cyanide m-Chlorophenyl Hydrazone results in decreased positive regulation of ATP biosynthetic process, in Mammary Glands, Human, Cell Line, Tumor (PMID 27554043)
- [mono-(2-ethylhexyl)phthalate co-treated with Carbonyl Cyanide m-Chlorophenyl Hydrazone] results in increased positive regulation of cell death, in HeLa Cells (PMID 33161305)
- [[mono-(2-ethylhexyl)phthalate co-treated with Carbonyl Cyanide m-Chlorophenyl Hydrazone] results in increased positive regulation of mitophagy] which results in increased positive regulation of cell death, in Bone Marrow, Epithelial Cells, Cell Line, Tumor, HeLa Cells (PMID 33161305)
- PINK1 protein promotes the reaction [[mono-(2-ethylhexyl)phthalate co-treated with Carbonyl Cyanide m-Chlorophenyl Hydrazone] results in increased positive regulation of cell death], in HeLa Cells (PMID 33161305)
- PINK1 protein promotes the reaction [PRKN protein promotes the reaction [[mono-(2-ethylhexyl)phthalate co-treated with Carbonyl Cyanide m-Chlorophenyl Hydrazone] results in increased positive regulation of cell death]], in HeLa Cells (PMID 33161305)
- PRKN protein promotes the reaction [[mono-(2-ethylhexyl)phthalate co-treated with Carbonyl Cyanide m-Chlorophenyl Hydrazone] results in increased positive regulation of cell death], in HeLa Cells (PMID 33161305)
- Carbonyl Cyanide m-Chlorophenyl Hydrazone results in increased positive regulation of glycolytic process, in Hep G2 Cells (PMID 25746382)
- Carbonyl Cyanide m-Chlorophenyl Hydrazone results in increased positive regulation of mitochondrial depolarization, in Decidua, Fibroblasts, Cells, Cultured (PMID 30502353)
- Carbonyl Cyanide m-Chlorophenyl Hydrazone results in increased positive regulation of mitochondrial depolarization, in Endometrium, Stromal Cells, Cell Line (PMID 30502353)
- Carbonyl Cyanide m-Chlorophenyl Hydrazone inhibits the reaction [LAT2 protein results in increased positive regulation of mitochondrial membrane potential], in Myeloid Progenitor Cells, Cell Line, Tumor (PMID 32587277)
- Carbonyl Cyanide m-Chlorophenyl Hydrazone results in decreased positive regulation of mitochondrial membrane potential, in Neural Stem Cells, Cell Line, Tumor (PMID 26070385)
- Carbonyl Cyanide m-Chlorophenyl Hydrazone results in decreased positive regulation of mitochondrial membrane potential, in Tongue, Cell Line, Tumor (PMID 25462594)
- Carbonyl Cyanide m-Chlorophenyl Hydrazone results in decreased positive regulation of mitochondrial membrane potential, in Lymphocytes, Cell Line, Tumor (PMID 25446377)
- Carbonyl Cyanide m-Chlorophenyl Hydrazone results in decreased positive regulation of mitochondrial membrane potential, in U937 Cells (PMID 25446377, 30576621)
- Carbonyl Cyanide m-Chlorophenyl Hydrazone results in decreased positive regulation of mitochondrial membrane potential, in Mammary Glands, Human, Cell Line, Tumor (PMID 27554043)
- Carbonyl Cyanide m-Chlorophenyl Hydrazone results in decreased positive regulation of mitochondrial membrane potential, in Neuroglia, Cell Line, Tumor (PMID 29288688)
- Carbonyl Cyanide m-Chlorophenyl Hydrazone results in decreased positive regulation of mitochondrial membrane potential, in Neural Stem Cells, Cell Line, Tumor, Mitochondria (PMID 29241732)
- Carbonyl Cyanide m-Chlorophenyl Hydrazone results in decreased positive regulation of mitochondrial membrane potential, in Urinary Bladder, Epithelial Cells, Cell Line, Tumor (PMID 25451591)
- Carbonyl Cyanide m-Chlorophenyl Hydrazone results in increased positive regulation of mitophagy, in Hep G2 Cells (PMID 27318970)
- Carbonyl Cyanide m-Chlorophenyl Hydrazone results in increased positive regulation of mitophagy, in Lung, Cell Line, Tumor (PMID 27629431)
- EVA1A protein promotes the reaction [Carbonyl Cyanide m-Chlorophenyl Hydrazone results in increased positive regulation of mitophagy], in Cell Line, Tumor (PMID 36078115)
- [mono-(2-ethylhexyl)phthalate co-treated with Carbonyl Cyanide m-Chlorophenyl Hydrazone] results in increased positive regulation of mitophagy, in Bone Marrow, Epithelial Cells, Cell Line, Tumor, HeLa Cells (PMID 33161305)
- PRKN protein promotes the reaction [[mono-(2-ethylhexyl)phthalate co-treated with Carbonyl Cyanide m-Chlorophenyl Hydrazone] results in increased positive regulation of mitophagy], in Bone Marrow, Epithelial Cells, Cell Line, Tumor, HeLa Cells (PMID 33161305)
- Carbonyl Cyanide m-Chlorophenyl Hydrazone results in increased positive regulation of oxidative phosphorylation, in Hep G2 Cells (PMID 25746382)
- Acetylcysteine inhibits the reaction [[mono-(2-ethylhexyl)phthalate co-treated with Carbonyl Cyanide m-Chlorophenyl Hydrazone] results in increased positive regulation of reactive oxygen species biosynthetic process], in Bone Marrow, Epithelial Cells, Cell Line, Tumor, HeLa Cells (PMID 33161305)
- [mono-(2-ethylhexyl)phthalate co-treated with Carbonyl Cyanide m-Chlorophenyl Hydrazone] results in increased positive regulation of reactive oxygen species biosynthetic process, in Bone Marrow, Epithelial Cells, Cell Line, Tumor, HeLa Cells (PMID 33161305)
- Carbonyl Cyanide m-Chlorophenyl Hydrazone inhibits the reaction [[Cadmium Chloride results in increased abundance of Cadmium] which results in increased protein lipidation], in A549 Cells (PMID 34481905)
- Carbonyl Cyanide m-Chlorophenyl Hydrazone results in increased protein lipidation, in Fibroblasts, Cell Line, Transformed (PMID 32142837)
- Carbonyl Cyanide m-Chlorophenyl Hydrazone results in increased protein lipidation involved in autophagosome assembly, in Hep G2 Cells (PMID 27318970)
- BECN1 protein inhibits the reaction [BECN1 protein affects the reaction [Carbonyl Cyanide m-Chlorophenyl Hydrazone affects protein localization]], in Cytoplasm (PMID 24879156)
- BECN1 protein inhibits the reaction [BECN1 protein affects the reaction [[Carbonyl Cyanide m-Chlorophenyl Hydrazone affects protein localization] which affects the localization of PRKN protein]], in Cytoplasm (PMID 24879156)
- Carbonyl Cyanide m-Chlorophenyl Hydrazone results in increased protein localization to mitochondrion, in Neural Stem Cells, Cell Line, Tumor, Mitochondria (PMID 29241732)
- Carbonyl Cyanide m-Chlorophenyl Hydrazone results in increased protein localization to mitochondrion, in HEK293 Cells, Mitochondrial Membranes (PMID 30734931)
- [Carbonyl Cyanide m-Chlorophenyl Hydrazone results in increased protein localization to mitochondrion] which affects the localization of and results in increased cleavage of MAP1LC3B protein, in Neural Stem Cells, Cell Line, Tumor, Mitochondria (PMID 29241732)
- [Carbonyl Cyanide m-Chlorophenyl Hydrazone results in increased protein localization to mitochondrion] which affects the localization of DNM1L protein, in Neural Stem Cells, Cell Line, Tumor, Mitochondria (PMID 29241732)
- [Carbonyl Cyanide m-Chlorophenyl Hydrazone results in increased protein localization to mitochondrion] which affects the localization of OPA1 protein, in Neural Stem Cells, Cell Line, Tumor, Mitochondria (PMID 29241732)
- [Carbonyl Cyanide m-Chlorophenyl Hydrazone results in increased protein localization to mitochondrion] which affects the localization of PGAM5 protein, in Neural Stem Cells, Cell Line, Tumor, Mitochondria (PMID 29241732)
- [Carbonyl Cyanide m-Chlorophenyl Hydrazone results in increased protein localization to mitochondrion] which affects the localization of PINK1 protein, in Neural Stem Cells, Cell Line, Tumor, Mitochondria (PMID 29241732)
- [Carbonyl Cyanide m-Chlorophenyl Hydrazone results in increased protein localization to mitochondrion] which affects the localization of PINK1 protein, in HEK293 Cells, Mitochondrial Membranes (PMID 30734931)
- [Carbonyl Cyanide m-Chlorophenyl Hydrazone results in increased protein localization to mitochondrion] which affects the localization of PRKN protein, in Neural Stem Cells, Cell Line, Tumor, Mitochondria (PMID 29241732)
- DNM1L protein promotes the reaction [Carbonyl Cyanide m-Chlorophenyl Hydrazone results in increased protein localization to mitochondrion], in Neural Stem Cells, Cell Line, Tumor, Mitochondria (PMID 29241732)
- DNM1L protein promotes the reaction [[Carbonyl Cyanide m-Chlorophenyl Hydrazone results in increased protein localization to mitochondrion] which affects the localization of and results in increased cleavage of MAP1LC3B protein], in Neural Stem Cells, Cell Line, Tumor, Mitochondria (PMID 29241732)
- DNM1L protein promotes the reaction [[Carbonyl Cyanide m-Chlorophenyl Hydrazone results in increased protein localization to mitochondrion] which affects the localization of PINK1 protein], in Neural Stem Cells, Cell Line, Tumor, Mitochondria (PMID 29241732)
- DNM1L protein promotes the reaction [[Carbonyl Cyanide m-Chlorophenyl Hydrazone results in increased protein localization to mitochondrion] which affects the localization of PRKN protein], in Neural Stem Cells, Cell Line, Tumor, Mitochondria (PMID 29241732)
- PGAM5 protein promotes the reaction [Carbonyl Cyanide m-Chlorophenyl Hydrazone results in increased protein localization to mitochondrion], in Neural Stem Cells, Cell Line, Tumor, Mitochondria (PMID 29241732)
- PGAM5 protein promotes the reaction [[Carbonyl Cyanide m-Chlorophenyl Hydrazone results in increased protein localization to mitochondrion] which affects the localization of and results in increased cleavage of MAP1LC3B protein], in Neural Stem Cells, Cell Line, Tumor, Mitochondria (PMID 29241732)
- PGAM5 protein promotes the reaction [[Carbonyl Cyanide m-Chlorophenyl Hydrazone results in increased protein localization to mitochondrion] which affects the localization of DNM1L protein], in Neural Stem Cells, Cell Line, Tumor, Mitochondria (PMID 29241732)
- PGAM5 protein promotes the reaction [[Carbonyl Cyanide m-Chlorophenyl Hydrazone results in increased protein localization to mitochondrion] which affects the localization of PINK1 protein], in Neural Stem Cells, Cell Line, Tumor, Mitochondria (PMID 29241732)
- PGAM5 protein promotes the reaction [[Carbonyl Cyanide m-Chlorophenyl Hydrazone results in increased protein localization to mitochondrion] which affects the localization of PRKN protein], in Neural Stem Cells, Cell Line, Tumor, Mitochondria (PMID 29241732)
- BAG2 protein affects the reaction [Carbonyl Cyanide m-Chlorophenyl Hydrazone results in increased protein ubiquitination], in Myocytes, Cardiac, Cell Line, Transformed (PMID 39442788)
- BAG2 protein inhibits the reaction [Doxorubicin inhibits the reaction [Carbonyl Cyanide m-Chlorophenyl Hydrazone results in increased protein ubiquitination]], in Myocytes, Cardiac, Cell Line, Transformed (PMID 39442788)
- Carbonyl Cyanide m-Chlorophenyl Hydrazone results in increased protein ubiquitination, in Myocytes, Cardiac, Cell Line, Transformed (PMID 39442788)
- Doxorubicin inhibits the reaction [Carbonyl Cyanide m-Chlorophenyl Hydrazone results in increased protein ubiquitination], in Myocytes, Cardiac, Cell Line, Transformed (PMID 39442788)
- Carbonyl Cyanide m-Chlorophenyl Hydrazone affects reactive oxygen species metabolic process, in Liver, Cell Line (PMID 33630204)
- [Carbonyl Cyanide m-Chlorophenyl Hydrazone affects reactive oxygen species metabolic process] which results in increased abundance of Reactive Oxygen Species, in Liver, Cell Line (PMID 33630204)
- Carbonyl Cyanide m-Chlorophenyl Hydrazone results in increased reactive oxygen species metabolic process, in Hep G2 Cells (PMID 24189122)
- Carbonyl Cyanide m-Chlorophenyl Hydrazone results in increased reactive oxygen species metabolic process, in Hepatocytes, Cells, Cultured (PMID 24189122)
- Carbonyl Cyanide m-Chlorophenyl Hydrazone affects regulation of membrane potential, in K562 Cells (PMID 24792648)
- Carbonyl Cyanide m-Chlorophenyl Hydrazone affects regulation of mitochondrial membrane potential, in Colon, Cell Line, Tumor, HT29 Cells (PMID 16753142)
- Carbonyl Cyanide m-Chlorophenyl Hydrazone affects regulation of mitochondrial membrane potential, in Hep G2 Cells (PMID 24189122)
- Carbonyl Cyanide m-Chlorophenyl Hydrazone affects regulation of mitochondrial membrane potential, in Hepatocytes, Cells, Cultured (PMID 24189122)
- Carbonyl Cyanide m-Chlorophenyl Hydrazone affects regulation of mitochondrial membrane potential, in HeLa Cells (PMID 28673964)
- Carbonyl Cyanide m-Chlorophenyl Hydrazone affects regulation of mitochondrial membrane potential, in Kidney Tubules, Proximal, Epithelial Cells, Cells, Cultured (PMID 26260164)
- Carbonyl Cyanide m-Chlorophenyl Hydrazone affects regulation of mitochondrial membrane potential, in Hepatocytes, Cell Line, Mitochondria (PMID 31639374)
- Carbonyl Cyanide m-Chlorophenyl Hydrazone affects regulation of mitochondrial membrane potential, in A549 Cells, Mitochondria (PMID 33592258)
- Carbonyl Cyanide m-Chlorophenyl Hydrazone affects regulation of mitochondrial membrane potential, in HeLa Cells, Mitochondria (PMID 33630204)
- Carbonyl Cyanide m-Chlorophenyl Hydrazone affects regulation of mitochondrial membrane potential, in Cervix Uteri, Cell Line, Tumor, Mitochondria (PMID 36336213)
- Carbonyl Cyanide m-Chlorophenyl Hydrazone affects regulation of mitochondrial membrane potential, in Neurons, Cell Line, Tumor (PMID 36460223)
- Carbonyl Cyanide m-Chlorophenyl Hydrazone affects regulation of mitochondrial membrane potential, in Neurons, Cell Line, Tumor, Mitochondria (PMID 37268255)
- Carbonyl Cyanide m-Chlorophenyl Hydrazone affects regulation of mitochondrial membrane potential, in Trophoblasts, Cell Line, Transformed, Mitochondria (PMID 38748041)
- Carbonyl Cyanide m-Chlorophenyl Hydrazone inhibits the reaction [anhydrovitamin A results in increased response to oxidative stress], in Jurkat Cells (PMID 18676402)
- Carbonyl Cyanide m-Chlorophenyl Hydrazone inhibits the reaction [Vitamin A deficiency results in increased response to oxidative stress], in Jurkat Cells (PMID 18676402)
